PPP1CA+PPP1CB+PPP1CC
Organism: Homo sapiens
Identifier: complex of P36873_P62136_P62140

Regulation collected from pathway and interaction resources:
Signalling regulators without a cited paper, each inhibits PPP1CA+PPP1CB+PPP1CC: AURKA, AURKB [KEGG-MEDICUS]

Intercellular roles and location: intracellular